FBXO5: pathway-derived functional interactions
Reactome functional interaction network. Organism: Homo sapiens.

FBXO5 acts on [catalysis, same complex, shared input] RPS27A, UBA52, UBB, UBC.
FBXO5 is acted on by [activation, catalysis] CCNB1, CDK1, PLK1.
FBXO5 is acted on by [catalysis] ADRM1, PSMA1, PSMA2, PSMA3, PSMA4, PSMA5, PSMA6, PSMA7, PSMB1, PSMB2, PSMB3, PSMB4, PSMB5, PSMB6, PSMB7, PSMC1, PSMC2, PSMC3, PSMC4, PSMC5, PSMC6, PSMD1, PSMD11, PSMD12, PSMD13, PSMD14, PSMD2, PSMD3, PSMD6, PSMD7, PSMD8, SEM1.
FBXO5 is functionally linked, without direction, to [same complex, shared input] BTRC, CDC20, CUL1, FZR1, SKP1.